Signed pathway graph from Reactome. Organism: Homo sapiens.

- ATP activates or gives rise to (+) Cyclin E:phospho-Cdk2 Complex; ADP; Cyclin E:Phosho-Cdk2 (Thr 160)
- H2O activates or gives rise to (+) phosphate; Cyclin E:Cdk2 complexes
- CAK activates or gives rise to (+) Cyclin E:Phosho-Cdk2 (Thr 160)
- CDC25A activates or gives rise to (+) Cyclin E:Cdk2 complexes
- Cyclin E:Cdk2 complex is a complex of CDK2, Cyclin E
- Cyclin E:Cdk2 complex activates or gives rise to (+) Cyclin E:Cdk2 complexes
- WEE1 activates or gives rise to (+) Cyclin E:phospho-Cdk2 Complex
- Cyclin E:Cdk2 complexes activates or gives rise to (+) Cyclin E:phospho-Cdk2 Complex; ADP; Cyclin E:Phosho-Cdk2 (Thr 160)
- Cyclin E:phospho-Cdk2 Complex activates or gives rise to (+) phosphate; Cyclin E:Cdk2 complexes
- Cyclin E:Cdk2:p21/p27 complex is a complex of Cyclin E:Cdk2 complexes, p21/p27

Genes (3): CDC25A, CDK2, WEE1

Pathway: Cyclin E associated events during G1/S transition